Casini2022 - genome scale metabolic model (iMTD22IC) of Methanothermobacter thermautotrophicus Delta H (BioModels MODEL2211290001): Methanogenesis: Ion transport systems
Organism: Methanothermobacter thermautotrophicus str. Delta H
13 reactions and 32 genes.

- ATP [cytosol] + H2O [cytosol] + Nickel ion, Ni2+_e [extracellular] => ADP [cytosol] + Intracellular proton, H+_c [cytosol] + Nickel ion, Ni2+_c [cytosol] + Phosphate [cytosol]. Ni2+ ABC transporter NikMNOQ (=CbiM1N1O1Q1) (EC 3.6.3.24), encoded by ISG35_08170 and ISG35_08175 and ISG35_08180 and ISG35_08185.
- ATP [cytosol] + H2O [cytosol] + Cobalt ion, Co2+_ex [extracellular] => ADP [cytosol] + Cobalt ion, Co2+_c [cytosol] + Intracellular proton, H+_c [cytosol] + Phosphate [cytosol]. Co2+ ABC transporter CbiM2N2O2Q2, encoded by ISG35_00560 and ISG35_00565 and ISG35_00570 and ISG35_00575.
- H2O [cytosol] + Guanosine 5'-triphosphate [cytosol] + Iron II ion, Fe2+_e [extracellular] => Iron II ion, Fe2+_c [cytosol] + Phosphate [cytosol] + Guanosine 5'-diphosphate [cytosol] + Intracellular proton, H+_c [cytosol]. Fe2+ ABC transporter FeoAB (GTP), encoded by ISG35_06495 and ISG35_06490 and ISG35_00960.
- ATP [cytosol] + H2O [cytosol] + Iron II ion, Fe2+_e [extracellular] => ADP [cytosol] + Iron II ion, Fe2+_c [cytosol] + Intracellular proton, H+_c [cytosol] + Phosphate [cytosol]. Fe2+ ABC transporter FeoAB (ATP), encoded by ISG35_06495 and ISG35_06490 and ISG35_00960.
- Magnesium cation, Mg2+_e [extracellular] => Magnesium cation, Mg2+_c [cytosol]. Mg2+ transporter MgtE, encoded by ISG35_02865.
- ATP [cytosol] + H2O [cytosol] + Magnesium cation, Mg2+_e [extracellular] => ADP [cytosol] + Intracellular proton, H+_c [cytosol] + Magnesium cation, Mg2+_c [cytosol] + Phosphate [cytosol]. Magnesium transport via ABC system (EC 7.2.2.14), encoded by ISG35_04730.
- ATP [cytosol] + H2O [cytosol] + Calcium cation, Ca2+_e [extracellular] => ADP [cytosol] + Calcium cation Ca2+_c [cytosol] + Intracellular proton, H+_c [cytosol] + Phosphate [cytosol]. PacL: Ca2+ transporter (ATPase) (EC 7.2.2.10), encoded by ISG35_04730 or ISG35_07240.
- Potassium cation, K+_e [extracellular] <=> Potassium cation, K+_c [cytosol]. K+ transporter TrkAH, encoded by ISG35_06030 and ISG35_06025.
- ATP [cytosol] + H2O [cytosol] + Molybdate ion, MoO42-_e [extracellular] => ADP [cytosol] + Intracellular proton, H+_c [cytosol] + Molybdate ion, MoO42-_c [cytosol] + Phosphate [cytosol]. MoO2 minus 4 ABC transporter ModA1B1C1 (EC 7.3.2.5), encoded by ISG35_04340 and ISG35_04345 and ISG35_04355.
- ATP [cytosol] + H2O [cytosol] + Tungstate, WO42-_e [extracellular] => ADP [cytosol] + Intracellular proton, H+_c [cytosol] + Phosphate [cytosol] + Tungstate, WO42-_c [cytosol]. WO2 minus 4 ABC transporter ModA2B2C2, encoded by ISG35_02215 and ISG35_02220 and ISG35_02225.
- ATP [cytosol] + H2O [cytosol] + Phosphate [extracellular] => ADP [cytosol] + Intracellular proton, H+_c [cytosol] + 2 Phosphate [cytosol]. HPO4 (2-) minus 4 ABC transport system PstABCS1S2/PhoU1U2 (EC 7.3.2.1), encoded by ISG35_08285 and ISG35_08290 and ISG35_08295 and ISG35_08300 and ISG35_08305 and ISG35_08310.
- ATP [cytosol] + H2O [cytosol] + Zinc cation, Zn2+_e [extracellular] => ADP [cytosol] + Intracellular proton, H+_c [cytosol] + Phosphate [cytosol] + Zinc cation, Zn2+_c [cytosol]. Zn2+ ABC transporter ZnuABC/ZupT import (EC 3.6.3.5), encoded by ISG35_02785 and ISG35_02790 and ISG35_02795 and ISG35_02195.
- ATP [cytosol] + H2O [cytosol] + Zinc cation, Zn2+_c [cytosol] => ADP [cytosol] + Intracellular proton, H+_c [cytosol] + Phosphate [cytosol] + Zinc cation, Zn2+_e [extracellular]. Zn2+ ABC transporter ZnuABC/ZupT export, encoded by ISG35_02785 and ISG35_02790 and ISG35_02795 and ISG35_02195.

Genes: ISG35_08170, ISG35_08175, ISG35_08180, ISG35_08185, ISG35_00560, ISG35_00565, ISG35_00570, ISG35_00575, ISG35_06495, ISG35_06490, ISG35_00960, ISG35_02785, ISG35_02790, ISG35_02795, ISG35_02195, ISG35_02865, ISG35_04730, ISG35_07240, ISG35_06030, ISG35_06025, ISG35_04340, ISG35_04345, ISG35_04355, ISG35_02215, ISG35_02220, ISG35_02225, ISG35_08285, ISG35_08290, ISG35_08295, ISG35_08300, ISG35_08305, ISG35_08310